CDP-diacylglycerol biosynthesis in Aeromonas hydrophila subsp. hydrophila (strain ATCC 7966 / DSM 30187 / BCRC 13018 / CCUG 14551 / JCM 1027 / KCTC 2358 / NCIMB 9240 / NCTC 8049)

Class: Phospholipid metabolism

Sub-pathway: CDP-diacylglycerol from sn-glycerol 3-phosphate
Step 1 of 3: Glycerol-3-phosphate acyltransferase, gene plsB (AHA_0182), UniProt A0KEQ0, EC 2.3.1.15
  sn-glycerol 3-phosphate + an acyl-CoA = a 1-acyl-sn-glycero-3-phosphate + CoA [RHEA:15325]
  Location: Cell inner membrane; Peripheral membrane protein; Cytoplasmic side
  Evidence for the pathway: by sequence model
